Curated chemical-gene interactions, Comparative Toxicogenomics Database
Organism: Rattus norvegicus

Effects on cell and tissue processes:
- [cyhalothrin results in increased positive regulation of phosphodiesterase I activity] which results in increased hydrolysis of the compound, in Blood Platelets, Cell Membrane, Extracellular Space (PMID 31421116)
- [cyhalothrin results in increased positive regulation of phosphodiesterase I activity] which results in increased hydrolysis of the compound, in Liver, Cell Membrane, Extracellular Space (PMID 31421116)

Compound: thymidine 5'-4-nitrophenyl phosphate (MeSH C032579)
